Pathway figure: Lovastatin Inhibits RhoA to Suppress Canonical Wnt/Beta-Catenin Signaling and Alternative Wnt-YAP/TAZ Signaling in Colon Cancer
Paper: Lovastatin Inhibits RhoA to Suppress Canonical Wnt/β-Catenin Signaling and Alternative Wnt-YAP/TAZ Signaling in Colon Cancer. Yi Xiao, et al. Cell Transplant. 2022 Jan-Dec;31:09636897221075749. PMC8855423, F6
Candidate Homo sapiens genes, from OCR of the figure and alias matching: RHOA, GSK3B, CTNNB1

Caption: Lovastatin signaling pathway. Model depicting that lovastatin inhibits RhoA to suppress canonical Wnt/β-catenin signaling and alternative Wnt-YAP/TAZ signaling. YAP: yes-associated-protein; TAZ: tafazzin.
